2-deoxy-D-ribose 1-phosphate degradation in Streptococcus pneumoniae (strain Hungary19A-6)

Class: Carbohydrate degradation

Sub-pathway: D-glyceraldehyde 3-phosphate and acetaldehyde from 2-deoxy-alpha-D-ribose 1-phosphate
Step 1 of 2: Phosphopentomutase, gene deoB (SPH_0927), UniProt B1IAZ8, EC 5.4.2.7
  2-deoxy-alpha-D-ribose 1-phosphate = 2-deoxy-D-ribose 5-phosphate [RHEA:27658]
  alpha-D-ribose 1-phosphate = D-ribose 5-phosphate [RHEA:18793]
  Cofactors: Mn(2+)
  Location: Cytoplasm
  Function: Isomerase that catalyzes the conversion of deoxy-ribose 1-phosphate (dRib-1-P) and ribose 1-phosphate (Rib-1-P) to deoxy-ribose 5-phosphate (dRib-5-P) and ribose 5-phosphate (Rib-5-P), respectively.
  Evidence for the pathway: by sequence model
Step 2 of 2: Deoxyribose-phosphate aldolase, gene deoC (SPH_0942), UniProt B1IB13, EC 4.1.2.4
  2-deoxy-D-ribose 5-phosphate = D-glyceraldehyde 3-phosphate + acetaldehyde [RHEA:12821]
  Location: Cytoplasm
  Evidence for the pathway: by sequence model
